Organism: Homo sapiens
Source: DIANA-TarBase

Experimentally supported targets (6):
- SUPT4H1 (SPT4 homolog, DSIF elongation factor subunit)
- NPC1 (NPC intracellular cholesterol transporter 1)
- TMEM9 (transmembrane protein 9)
- SACK1G (scaffolding CK1 anchoring protein G)
- ATG9B (autophagy related 9B)
- CD274 (CD274 molecule)

microRNA: hsa-miR-3192-5p
